Organism: Leishmania tarentolae (Sauroleishmania tarentolae)

Member: Cytochrome c oxidase subunit 1, gene COI, UniProt P14544, EC 7.1.1.9
  4 Fe(II)-[cytochrome c] + O2 + 8 H(+)(in) => 4 Fe(III)-[cytochrome c] + 2 H2O + 4 H(+)(out) [RHEA:11436]
  Cofactors: heme, Cu cation
  Location: Mitochondrion inner membrane; Multi-pass membrane protein
  Function: Component of the cytochrome c oxidase, the last enzyme in the mitochondrial electron transport chain which drives oxidative phosphorylation. The respiratory chain contains 3 multisubunit complexes succinate dehydrogenase (complex II, CII), ubiquinol-cytochrome c oxidoreductase (cytochrome b-c1 complex, complex III, CIII) and cytochrome c oxidase (complex IV, CIV), that cooperate to transfer electrons derived from NADH and succinate to molecular oxygen, creating an electrochemical gradient over the inner membrane that drives transmembrane transport and the ATP synthase. Cytochrome c oxidase is the component of the respiratory chain that catalyzes the reduction of oxygen to water. Electrons originating from reduced cytochrome c in the intermembrane space (IMS) are transferred via the dinuclear copper A center (CU(A)) of subunit 2 and heme A of subunit 1 to the active site in subunit 1, a binuclear center (BNC) formed by heme A3 and copper B (CU(B)). The BNC reduces molecular oxygen to 2 water molecules using 4 electrons from cytochrome c in the IMS and 4 protons from the mitochondrial matrix.
  Evidence for the pathway: by similarity

Pathway: oxidative phosphorylation (energy metabolism) in Leishmania tarentolae (Sauroleishmania tarentolae).
